Ligand: Estradiol (made or released through HSD17B1)
Organism: Homo sapiens

Receptors in cell-cell communication lists:
ESR1 (Estrogen receptor): listed by CellPhoneDB v5; Signaling by Estradiol; ligand-receptor
ESR2 (Estrogen receptor beta): listed by CellPhoneDB v5; Signaling by Estradiol; ligand-receptor
GPER1 (G protein-coupled estrogen receptor 1): listed by CellPhoneDB v5; Signaling by Estradiol; ligand-receptor
NR1I2 (Nuclear receptor subfamily 1 group I member 2): listed by CellPhoneDB v5; Signaling by Estradiol; ligand-receptor